Olfr131 (MGI:MGI:2177514)
Organism: Mus musculus
Type: Gene Ontology causal activity model

Annotated activities:
- Or2y3 acts causally upstream of or within G protein-coupled receptor signaling pathway [sequence alignment: PMID 14611657]
- Or2y3 acts causally upstream of or within sensory perception of smell [sequence alignment: PMID 14611657]
- Or2y3 has olfactory receptor activity [sequence alignment: PMID 14611657]
Other statements:
- Or2y3 (located in membrane) [sequence alignment: PMID 14611657]